Valine biosynthesis in Lactiplantibacillus plantarum
Subsystem of Ankrah2021 - Genome scale metabolic model of Drosophila gut microbe Lactobacillus plantarum (BioModels MODEL2002040006), a genome-scale metabolic model of Lactiplantibacillus plantarum. It holds 2 reactions and 2 genes.

reaction | equation | compartment | EC | gene rule | PMID
ACLS: Acetolactate synthase | H+ + 2 Pyruvate => (S)-2-Acetolactate + CO2 | cytoplasm | 2.2.1.6 | LpDm1_0435 | -
VALTA: Valine transaminase | 3-Methyl-2-oxobutanoate + L-Glutamate <=> 2-Oxoglutarate + L-Valine | cytoplasm | 2.6.1.42 | LpDm1_1319 | -

Genes: LpDm1_0435, LpDm1_1319